Ppp6r1 (MGI:MGI:2442163)
Organism: Mus musculus
Type: Gene Ontology causal activity model

Annotated activities:
- Ppp6r1 has protein phosphatase binding [sequence orthology: PMID 16769727]
- Ppp6r1 has protein phosphatase regulator activity [sequence orthology: PMID 16769727]